Dietary Sucrose (part 5 of 10)
Mus musculus, Comparative Toxicogenomics Database, MeSH D019422

- [Dietary Fats co-treated with Dietary Sucrose] results in decreased expression of HSD11B1 mRNA (PMID 32784060)
- [Tetrachlorodibenzodioxin co-treated with 2,4,5,2',4',5'-hexachlorobiphenyl co-treated with Diethylhexyl Phthalate co-treated with bisphenol A co-treated with Dietary Fats co-treated with Dietary Sucrose] results in decreased expression of HSD11B1 mRNA (PMID 32784060)
- [Dietary Fats co-treated with Dietary Sucrose] results in increased expression of HSD17B10 protein (PMID 39910959)
- [Dietary Fats co-treated with Dietary Sucrose] results in increased expression of HSD17B4 mRNA (PMID 28433925)
- [Dietary Fats co-treated with Dietary Sucrose] results in decreased expression of HSD17B7 mRNA (PMID 28433925)
- [lard co-treated with Cholesterol, Dietary co-treated with Dietary Sucrose co-treated with Fructose co-treated with Glucose co-treated with 2,4-Dichlorophenoxyacetic Acid] results in decreased expression of HSF2BP mRNA (PMID 37567420)
- [Dietary Fats co-treated with Dietary Sucrose co-treated with 9,10-Dimethyl-1,2-benzanthracene] results in decreased expression of HSP90AA1 protein (PMID 39910959)
- [lard co-treated with Cholesterol, Dietary co-treated with Dietary Sucrose co-treated with Fructose co-treated with Glucose] results in decreased expression of HSPA1L mRNA (PMID 37567420)
- [Dietary Fats co-treated with Dietary Sucrose] results in increased expression of HSPA4 protein (PMID 39910959)
- [Dietary Fats co-treated with Dietary Sucrose] results in increased expression of HSPA8 protein (PMID 39910959)
- [Dietary Fats co-treated with Dietary Sucrose co-treated with 9,10-Dimethyl-1,2-benzanthracene] results in increased expression of HSPA9 protein (PMID 39910959)
- [Dietary Fats co-treated with Dietary Sucrose] results in decreased expression of HSPG2 protein (PMID 39910959)
- [Dietary Fats co-treated with Dietary Sucrose] results in decreased expression of HTATSF1 protein (PMID 39910959)
- [lard co-treated with Cholesterol, Dietary co-treated with Dietary Sucrose co-treated with Fructose co-treated with Glucose] results in increased expression of HTRA3 mRNA (PMID 37567420)
- [lard co-treated with Cholesterol, Dietary co-treated with Dietary Sucrose co-treated with Fructose co-treated with Glucose] results in decreased expression of HYAL4 mRNA (PMID 37567420)
- [lard co-treated with Cholesterol, Dietary co-treated with Dietary Sucrose co-treated with Fructose co-treated with Glucose] results in increased expression of HYDIN mRNA (PMID 37567420)
- [Dietary Sucrose co-treated with Dietary Fats] affects the expression of ICAM1 mRNA (PMID 39084266)
- [Dietary Fats co-treated with Dietary Sucrose] results in decreased expression of ID2 mRNA (PMID 28433925)
- [Dietary Fats co-treated with Dietary Sucrose co-treated with 9,10-Dimethyl-1,2-benzanthracene] results in increased expression of IDH1 protein (PMID 39910959)
- [Dietary Fats co-treated with Dietary Sucrose] results in increased expression of IDH1 protein (PMID 39910959)
- [Dietary Fats co-treated with Dietary Sucrose] results in decreased expression of IDI1 mRNA (PMID 28433925)
- [lard co-treated with Cholesterol, Dietary co-treated with Dietary Sucrose co-treated with Fructose co-treated with Glucose] results in decreased expression of IDI1 mRNA (PMID 37567420)
- [lard co-treated with Cholesterol, Dietary co-treated with Dietary Sucrose co-treated with Fructose co-treated with Glucose co-treated with Glyphosate] results in increased expression of IFI204 mRNA (PMID 37567420)
- [lard co-treated with Cholesterol, Dietary co-treated with Dietary Sucrose co-treated with Fructose co-treated with Glucose] results in increased expression of IFI205 mRNA (PMID 37567420)
- [lard co-treated with Cholesterol, Dietary co-treated with Dietary Sucrose co-treated with Fructose co-treated with Glucose co-treated with Glyphosate] results in increased expression of IFI206 mRNA (PMID 37567420)
- [lard co-treated with Cholesterol, Dietary co-treated with Dietary Sucrose co-treated with Fructose co-treated with Glucose co-treated with Glyphosate] results in increased expression of IFI27L2A mRNA (PMID 37567420)
- [lard co-treated with Cholesterol, Dietary co-treated with Dietary Sucrose co-treated with Fructose co-treated with Glucose co-treated with Glyphosate] results in increased expression of IFI47 mRNA (PMID 37567420)
- [lard co-treated with Cholesterol, Dietary co-treated with Dietary Sucrose co-treated with Fructose co-treated with Glucose co-treated with Glyphosate] results in increased expression of IFIT1 mRNA (PMID 37567420)
- [lard co-treated with Cholesterol, Dietary co-treated with Dietary Sucrose co-treated with Fructose co-treated with Glucose co-treated with Glyphosate] results in increased expression of IFIT2 mRNA (PMID 37567420)
- [lard co-treated with Cholesterol, Dietary co-treated with Dietary Sucrose co-treated with Fructose co-treated with Glucose co-treated with Glyphosate] results in increased expression of IFIT3 mRNA (PMID 37567420)
- [lard co-treated with Cholesterol, Dietary co-treated with Dietary Sucrose co-treated with Fructose co-treated with Glucose co-treated with Glyphosate] results in increased expression of IFIT3B mRNA (PMID 37567420)
- [lard co-treated with Cholesterol, Dietary co-treated with Dietary Sucrose co-treated with Fructose co-treated with Glucose co-treated with Glyphosate] results in increased expression of IFITM7 mRNA (PMID 37567420)
- [lard co-treated with Cholesterol, Dietary co-treated with Dietary Sucrose co-treated with Fructose co-treated with Glucose] results in decreased expression of IFITM7 mRNA (PMID 37567420)
- [Dietary Fats co-treated with Dietary Sucrose] results in increased expression of IFNG mRNA (PMID 31273855)
- N-(oxo-5,6-dihydrophenanthridin-2-yl)-N,N-dimethylacetamide hydrochloride inhibits the reaction [[Dietary Fats co-treated with Dietary Sucrose] results in increased expression of IFNG mRNA] (PMID 31273855)
- puerarin inhibits the reaction [[Dietary Fats co-treated with Dietary Sucrose] results in increased expression of IFNG mRNA] (PMID 31273855)
- [lard co-treated with Cholesterol, Dietary co-treated with Dietary Sucrose co-treated with Fructose co-treated with Glucose] results in decreased expression of IGF2BP1 mRNA (PMID 37567420)
- [lard co-treated with Cholesterol, Dietary co-treated with Dietary Sucrose co-treated with Fructose co-treated with Glucose co-treated with 2,4-Dichlorophenoxyacetic Acid] results in increased expression of IGFN1 mRNA (PMID 37567420)
- [lard co-treated with Cholesterol, Dietary co-treated with Dietary Sucrose co-treated with Fructose co-treated with Glucose co-treated with Glyphosate] results in decreased expression of IGHM mRNA (PMID 37567420)
- [lard co-treated with Cholesterol, Dietary co-treated with Dietary Sucrose co-treated with Fructose co-treated with Glucose co-treated with 2,4-Dichlorophenoxyacetic Acid] results in increased expression of IGHV10-1 mRNA (PMID 37567420)
- [lard co-treated with Cholesterol, Dietary co-treated with Dietary Sucrose co-treated with Fructose co-treated with Glucose co-treated with Herbicides] results in increased expression of IGHV1-20 mRNA (PMID 37567420)
- [lard co-treated with Cholesterol, Dietary co-treated with Dietary Sucrose co-treated with Fructose co-treated with Glucose co-treated with Herbicides] results in increased expression of IGHV1-36 mRNA (PMID 37567420)
- [lard co-treated with Cholesterol, Dietary co-treated with Dietary Sucrose co-treated with Fructose co-treated with Glucose] results in decreased expression of IGHV1-54 mRNA (PMID 37567420)
- [lard co-treated with Cholesterol, Dietary co-treated with Dietary Sucrose co-treated with Fructose co-treated with Glucose co-treated with 2,4-Dichlorophenoxyacetic Acid] results in increased expression of IGHV1-58 mRNA (PMID 37567420)
- [lard co-treated with Cholesterol, Dietary co-treated with Dietary Sucrose co-treated with Fructose co-treated with Glucose co-treated with Herbicides] results in increased expression of IGHV1-64 mRNA (PMID 37567420)
- [lard co-treated with Cholesterol, Dietary co-treated with Dietary Sucrose co-treated with Fructose co-treated with Glucose co-treated with Glyphosate] results in increased expression of IGHV1-74 mRNA (PMID 37567420)
- [lard co-treated with Cholesterol, Dietary co-treated with Dietary Sucrose co-treated with Fructose co-treated with Glucose] results in decreased expression of IGHV1-76 mRNA (PMID 37567420)
- [lard co-treated with Cholesterol, Dietary co-treated with Dietary Sucrose co-treated with Fructose co-treated with Glucose co-treated with 2,4-Dichlorophenoxyacetic Acid] results in increased expression of IGHV1-80 mRNA (PMID 37567420)
- [lard co-treated with Cholesterol, Dietary co-treated with Dietary Sucrose co-treated with Fructose co-treated with Glucose] results in decreased expression of IGHV1-80 mRNA (PMID 37567420)
- [lard co-treated with Cholesterol, Dietary co-treated with Dietary Sucrose co-treated with Fructose co-treated with Glucose co-treated with Herbicides] results in increased expression of IGHV3-1 mRNA (PMID 37567420)
- [lard co-treated with Cholesterol, Dietary co-treated with Dietary Sucrose co-treated with Fructose co-treated with Glucose co-treated with 2,4-Dichlorophenoxyacetic Acid] results in increased expression of IGHV5-9-1 mRNA (PMID 37567420)
- [lard co-treated with Cholesterol, Dietary co-treated with Dietary Sucrose co-treated with Fructose co-treated with Glucose co-treated with 2,4-Dichlorophenoxyacetic Acid] results in increased expression of IGHV7-1 mRNA (PMID 37567420)
- [lard co-treated with Cholesterol, Dietary co-treated with Dietary Sucrose co-treated with Fructose co-treated with Glucose] results in decreased expression of IGHV7-1 mRNA (PMID 37567420)
- [Dietary Fats co-treated with Dietary Sucrose co-treated with 9,10-Dimethyl-1,2-benzanthracene] results in decreased expression of IGK protein (PMID 39910959)
- [Dietary Fats co-treated with Dietary Sucrose co-treated with 9,10-Dimethyl-1,2-benzanthracene] results in increased expression of IGK protein (PMID 39910959)
- [Dietary Fats co-treated with Dietary Sucrose] results in decreased expression of IGK protein (PMID 39910959)
- [lard co-treated with Cholesterol, Dietary co-treated with Dietary Sucrose co-treated with Fructose co-treated with Glucose co-treated with 2,4-Dichlorophenoxyacetic Acid] results in decreased expression of IGKV1-133 mRNA (PMID 37567420)
- [lard co-treated with Cholesterol, Dietary co-treated with Dietary Sucrose co-treated with Fructose co-treated with Glucose] results in decreased expression of IGKV1-135 mRNA (PMID 37567420)
- [lard co-treated with Cholesterol, Dietary co-treated with Dietary Sucrose co-treated with Fructose co-treated with Glucose co-treated with Glyphosate] results in increased expression of IGKV14-100 mRNA (PMID 37567420)
- [lard co-treated with Cholesterol, Dietary co-treated with Dietary Sucrose co-treated with Fructose co-treated with Glucose] results in decreased expression of IGKV14-100 mRNA (PMID 37567420)
- [lard co-treated with Cholesterol, Dietary co-treated with Dietary Sucrose co-treated with Fructose co-treated with Glucose co-treated with 2,4-Dichlorophenoxyacetic Acid] results in increased expression of IGKV15-103 mRNA (PMID 37567420)
- [lard co-treated with Cholesterol, Dietary co-treated with Dietary Sucrose co-treated with Fructose co-treated with Glucose co-treated with 2,4-Dichlorophenoxyacetic Acid] results in increased expression of IGKV1-88 mRNA (PMID 37567420)
- [lard co-treated with Cholesterol, Dietary co-treated with Dietary Sucrose co-treated with Fructose co-treated with Glucose] results in increased expression of IGKV2-112 mRNA (PMID 37567420)
- [lard co-treated with Cholesterol, Dietary co-treated with Dietary Sucrose co-treated with Fructose co-treated with Glucose] results in decreased expression of IGKV3-12 mRNA (PMID 37567420)
- [lard co-treated with Cholesterol, Dietary co-treated with Dietary Sucrose co-treated with Fructose co-treated with Glucose co-treated with Herbicides] results in increased expression of IGKV3-5 mRNA (PMID 37567420)
- [lard co-treated with Cholesterol, Dietary co-treated with Dietary Sucrose co-treated with Fructose co-treated with Glucose co-treated with Glyphosate] results in increased expression of IGKV3-7 mRNA (PMID 37567420)
- [lard co-treated with Cholesterol, Dietary co-treated with Dietary Sucrose co-treated with Fructose co-treated with Glucose] results in decreased expression of IGKV4-53 mRNA (PMID 37567420)
- [lard co-treated with Cholesterol, Dietary co-treated with Dietary Sucrose co-treated with Fructose co-treated with Glucose co-treated with Glyphosate] results in decreased expression of IGKV4-55 mRNA (PMID 37567420)
- [lard co-treated with Cholesterol, Dietary co-treated with Dietary Sucrose co-treated with Fructose co-treated with Glucose co-treated with Glyphosate] results in increased expression of IGKV4-57 mRNA (PMID 37567420)
- [lard co-treated with Cholesterol, Dietary co-treated with Dietary Sucrose co-treated with Fructose co-treated with Glucose co-treated with Glyphosate] results in increased expression of IGKV4-61 mRNA (PMID 37567420)
- [lard co-treated with Cholesterol, Dietary co-treated with Dietary Sucrose co-treated with Fructose co-treated with Glucose] results in decreased expression of IGKV4-61 mRNA (PMID 37567420)
- [lard co-treated with Cholesterol, Dietary co-treated with Dietary Sucrose co-treated with Fructose co-treated with Glucose co-treated with Herbicides] results in increased expression of IGKV4-63 mRNA (PMID 37567420)
- [lard co-treated with Cholesterol, Dietary co-treated with Dietary Sucrose co-treated with Fructose co-treated with Glucose co-treated with Herbicides] results in increased expression of IGKV4-70 mRNA (PMID 37567420)
- [lard co-treated with Cholesterol, Dietary co-treated with Dietary Sucrose co-treated with Fructose co-treated with Glucose] results in decreased expression of IGKV4-70 mRNA (PMID 37567420)
- [lard co-treated with Cholesterol, Dietary co-treated with Dietary Sucrose co-treated with Fructose co-treated with Glucose co-treated with 2,4-Dichlorophenoxyacetic Acid] results in increased expression of IGKV4-86 mRNA (PMID 37567420)
- [lard co-treated with Cholesterol, Dietary co-treated with Dietary Sucrose co-treated with Fructose co-treated with Glucose] results in decreased expression of IGKV4-90 mRNA (PMID 37567420)
- [lard co-treated with Cholesterol, Dietary co-treated with Dietary Sucrose co-treated with Fructose co-treated with Glucose co-treated with 2,4-Dichlorophenoxyacetic Acid] results in increased expression of IGKV5-45 mRNA (PMID 37567420)
- [lard co-treated with Cholesterol, Dietary co-treated with Dietary Sucrose co-treated with Fructose co-treated with Glucose] results in decreased expression of IGKV6-23 mRNA (PMID 37567420)
- [lard co-treated with Cholesterol, Dietary co-treated with Dietary Sucrose co-treated with Fructose co-treated with Glucose] results in decreased expression of IGKV6-25 mRNA (PMID 37567420)
- [lard co-treated with Cholesterol, Dietary co-treated with Dietary Sucrose co-treated with Fructose co-treated with Glucose co-treated with 2,4-Dichlorophenoxyacetic Acid] results in increased expression of IGKV6-32 mRNA (PMID 37567420)
- [lard co-treated with Cholesterol, Dietary co-treated with Dietary Sucrose co-treated with Fructose co-treated with Glucose co-treated with 2,4-Dichlorophenoxyacetic Acid] results in increased expression of IGKV8-24 mRNA (PMID 37567420)
- [lard co-treated with Cholesterol, Dietary co-treated with Dietary Sucrose co-treated with Fructose co-treated with Glucose co-treated with Herbicides] results in increased expression of IGLC2 mRNA (PMID 37567420)
- [lard co-treated with Cholesterol, Dietary co-treated with Dietary Sucrose co-treated with Fructose co-treated with Glucose co-treated with Herbicides] results in increased expression of IGLV1 mRNA (PMID 37567420)
- [lard co-treated with Cholesterol, Dietary co-treated with Dietary Sucrose co-treated with Fructose co-treated with Glucose] results in increased expression of IGLV2 mRNA (PMID 37567420)
- [lard co-treated with Cholesterol, Dietary co-treated with Dietary Sucrose co-treated with Fructose co-treated with Glucose co-treated with Glyphosate] results in increased expression of IGTP mRNA (PMID 37567420)
- [lard co-treated with Cholesterol, Dietary co-treated with Dietary Sucrose co-treated with Fructose co-treated with Glucose co-treated with 2,4-Dichlorophenoxyacetic Acid] results in increased expression of IIGP1 mRNA (PMID 37567420)
- [bisphenol A co-treated with Diethylhexyl Phthalate co-treated with Tetrachlorodibenzodioxin co-treated with 2,4,5,2',4',5'-hexachlorobiphenyl] affects the reaction [[Dietary Sucrose co-treated with Dietary Fats] affects the expression of IL10 mRNA] (PMID 30722647)
- [Dietary Sucrose co-treated with Dietary Fats] affects the expression of IL10 mRNA (PMID 30722647)
- [lard co-treated with Cholesterol, Dietary co-treated with Dietary Sucrose co-treated with Fructose co-treated with Glucose co-treated with 2,4-Dichlorophenoxyacetic Acid] results in increased expression of IL12B mRNA (PMID 37567420)
- [lard co-treated with Cholesterol, Dietary co-treated with Dietary Sucrose co-treated with Fructose co-treated with Glucose] results in decreased expression of IL12RB2 mRNA (PMID 37567420)
- [lard co-treated with Cholesterol, Dietary co-treated with Dietary Sucrose co-treated with Fructose co-treated with Glucose co-treated with Glyphosate] results in increased expression of IL18RAP mRNA (PMID 37567420)
- [lard co-treated with Cholesterol, Dietary co-treated with Dietary Sucrose co-treated with Fructose co-treated with Glucose] results in decreased expression of IL18RAP mRNA (PMID 37567420)
- [Dietary Fats co-treated with Dietary Sucrose] results in increased expression of IL1B mRNA (PMID 31273855)
- [Dietary Sucrose co-treated with Dietary Fats] affects the expression of IL1B mRNA (PMID 30722647)
- [Dietary Sucrose co-treated with Dietary Fats co-treated with bisphenol A co-treated with Diethylhexyl Phthalate co-treated with Tetrachlorodibenzodioxin co-treated with 2,4,5,2',4',5'-hexachlorobiphenyl] affects the expression of IL1B mRNA (PMID 30722647)
- [Dietary Sucrose co-treated with Dietary Fats co-treated with bisphenol A co-treated with Diethylhexyl Phthalate] results in decreased expression of IL1B mRNA (PMID 30722647)
- N-(oxo-5,6-dihydrophenanthridin-2-yl)-N,N-dimethylacetamide hydrochloride inhibits the reaction [[Dietary Fats co-treated with Dietary Sucrose] results in increased expression of IL1B mRNA] (PMID 31273855)
- puerarin inhibits the reaction [[Dietary Fats co-treated with Dietary Sucrose] results in increased expression of IL1B mRNA] (PMID 31273855)
- [Dietary Fats co-treated with Dietary Sucrose] results in decreased expression of IL1RAP protein (PMID 39910959)
- [lard co-treated with Cholesterol, Dietary co-treated with Dietary Sucrose co-treated with Fructose co-treated with Glucose] results in increased expression of IL1RN mRNA (PMID 37567420)
- [lard co-treated with Cholesterol, Dietary co-treated with Dietary Sucrose co-treated with Fructose co-treated with Glucose co-treated with Glyphosate] results in increased expression of IL27 mRNA (PMID 37567420)
- [lard co-treated with Cholesterol, Dietary co-treated with Dietary Sucrose co-treated with Fructose co-treated with Glucose] results in decreased expression of IL31RA mRNA (PMID 37567420)
- [Dietary Fats co-treated with Cholesterol, Dietary co-treated with Dietary Sucrose co-treated with Fructose co-treated with Ethanol] results in increased expression of IL6 protein (PMID 37271273)
- [Dietary Fats co-treated with Cholesterol, Dietary co-treated with Dietary Sucrose co-treated with Fructose] results in increased expression of IL6 protein (PMID 37271273)
- [Dietary Fats co-treated with Dietary Sucrose] results in increased expression of IL6 mRNA (PMID 31273855)
- N-(oxo-5,6-dihydrophenanthridin-2-yl)-N,N-dimethylacetamide hydrochloride inhibits the reaction [[Dietary Fats co-treated with Dietary Sucrose] results in increased expression of IL6 mRNA] (PMID 31273855)
- puerarin inhibits the reaction [[Dietary Fats co-treated with Dietary Sucrose] results in increased expression of IL6 mRNA] (PMID 31273855)
- [Dietary Sucrose co-treated with Dietary Fats] results in increased expression of INS protein (PMID 28433925)
- [Dietary Fats co-treated with Dietary Sucrose] results in increased expression of INS1 protein (PMID 26042203)
- [Dietary Sucrose co-treated with Dietary Fats co-treated with bisphenol A co-treated with Diethylhexyl Phthalate co-treated with Tetrachlorodibenzodioxin co-treated with 2,4,5,2',4',5'-hexachlorobiphenyl] results in increased secretion of INS1 protein (PMID 30722647)
- [Dietary Sucrose co-treated with Dietary Fats] results in increased expression of INS1 protein (PMID 32784060)
- [Dietary Sucrose co-treated with Dietary Fats] results in increased secretion of INS1 protein (PMID 30722647)
- [Dietary Fats co-treated with Dietary Sucrose] results in decreased expression of INSIG1 mRNA (PMID 28433925)
- [Dietary Fats co-treated with Dietary Sucrose] results in decreased expression of INSIG2 mRNA (PMID 28433925)
- [lard co-treated with Cholesterol, Dietary co-treated with Dietary Sucrose co-treated with Fructose co-treated with Glucose] results in increased expression of IP6K3 mRNA (PMID 37567420)
- [lard co-treated with Cholesterol, Dietary co-treated with Dietary Sucrose co-treated with Fructose co-treated with Glucose co-treated with Glyphosate] results in increased expression of IRF1 mRNA (PMID 37567420)
- [lard co-treated with Cholesterol, Dietary co-treated with Dietary Sucrose co-treated with Fructose co-treated with Glucose co-treated with Glyphosate] results in increased expression of IRF7 mRNA (PMID 37567420)
- [lard co-treated with Cholesterol, Dietary co-treated with Dietary Sucrose co-treated with Fructose co-treated with Glucose co-treated with Glyphosate] results in increased expression of IRGM1 mRNA (PMID 37567420)
- [lard co-treated with Cholesterol, Dietary co-treated with Dietary Sucrose co-treated with Fructose co-treated with Glucose co-treated with Glyphosate] results in increased expression of IRGM2 mRNA (PMID 37567420)
- [Dietary Fats co-treated with Dietary Sucrose] results in decreased expression of IRS2 mRNA (PMID 28433925)
- [lard co-treated with Cholesterol, Dietary co-treated with Dietary Sucrose co-treated with Fructose co-treated with Glucose co-treated with 2,4-Dichlorophenoxyacetic Acid] results in decreased expression of ISLR2 mRNA (PMID 37567420)
- [lard co-treated with Cholesterol, Dietary co-treated with Dietary Sucrose co-treated with Fructose co-treated with Glucose co-treated with 2,4-Dichlorophenoxyacetic Acid] results in increased expression of ISM2 mRNA (PMID 37567420)
- [lard co-treated with Cholesterol, Dietary co-treated with Dietary Sucrose co-treated with Fructose co-treated with Glucose] results in decreased expression of ISM2 mRNA (PMID 37567420)
- [lard co-treated with Cholesterol, Dietary co-treated with Dietary Sucrose co-treated with Fructose co-treated with Glucose] results in decreased expression of ITIH2 mRNA (PMID 37567420)
- [lard co-treated with Cholesterol, Dietary co-treated with Dietary Sucrose co-treated with Fructose co-treated with Glucose] results in decreased expression of IZUMO1 mRNA (PMID 37567420)
- [lard co-treated with Cholesterol, Dietary co-treated with Dietary Sucrose co-treated with Fructose co-treated with Glucose] results in decreased expression of KCNG1 mRNA (PMID 37567420)
- [lard co-treated with Cholesterol, Dietary co-treated with Dietary Sucrose co-treated with Fructose co-treated with Glucose co-treated with Herbicides] results in decreased expression of KCNG3 mRNA (PMID 37567420)
- [lard co-treated with Cholesterol, Dietary co-treated with Dietary Sucrose co-treated with Fructose co-treated with Glucose co-treated with Herbicides] results in increased expression of KCNH1 mRNA (PMID 37567420)
- [lard co-treated with Cholesterol, Dietary co-treated with Dietary Sucrose co-treated with Fructose co-treated with Glucose] results in decreased expression of KCNH1 mRNA (PMID 37567420)
- [lard co-treated with Cholesterol, Dietary co-treated with Dietary Sucrose co-treated with Fructose co-treated with Glucose] results in increased expression of KCNH6 mRNA (PMID 37567420)
- [lard co-treated with Cholesterol, Dietary co-treated with Dietary Sucrose co-treated with Fructose co-treated with Glucose co-treated with 2,4-Dichlorophenoxyacetic Acid] results in increased expression of KCNIP2 mRNA (PMID 37567420)
- [lard co-treated with Cholesterol, Dietary co-treated with Dietary Sucrose co-treated with Fructose co-treated with Glucose co-treated with 2,4-Dichlorophenoxyacetic Acid] results in decreased expression of KCNMA1 mRNA (PMID 37567420)
- [lard co-treated with Cholesterol, Dietary co-treated with Dietary Sucrose co-treated with Fructose co-treated with Glucose] results in decreased expression of KCNMB3 mRNA (PMID 37567420)
- [Dietary Fats co-treated with Dietary Sucrose] results in decreased expression of KCP protein (PMID 39910959)
- [Dietary Fats co-treated with Dietary Sucrose co-treated with 9,10-Dimethyl-1,2-benzanthracene] results in decreased expression of KCTD12 protein (PMID 39910959)
- [lard co-treated with Cholesterol, Dietary co-treated with Dietary Sucrose co-treated with Fructose co-treated with Glucose co-treated with Glyphosate] results in decreased expression of KCTD8 mRNA (PMID 37567420)
- [lard co-treated with Cholesterol, Dietary co-treated with Dietary Sucrose co-treated with Fructose co-treated with Glucose co-treated with Herbicides] results in increased expression of KIF19B mRNA (PMID 37567420)
- [lard co-treated with Cholesterol, Dietary co-treated with Dietary Sucrose co-treated with Fructose co-treated with Glucose] results in decreased expression of KIF20B mRNA (PMID 37567420)
- [lard co-treated with Cholesterol, Dietary co-treated with Dietary Sucrose co-treated with Fructose co-treated with Glucose co-treated with Glyphosate] results in decreased expression of KIF27 mRNA (PMID 37567420)
- [Dietary Fats co-treated with Dietary Sucrose] results in decreased expression of KIF4 protein (PMID 39910959)
- [lard co-treated with Cholesterol, Dietary co-treated with Dietary Sucrose co-treated with Fructose co-treated with Glucose co-treated with Glyphosate] results in increased expression of KIF4 mRNA (PMID 37567420)
- [lard co-treated with Cholesterol, Dietary co-treated with Dietary Sucrose co-treated with Fructose co-treated with Glucose co-treated with Glyphosate] results in increased expression of KLK1B4 mRNA (PMID 37567420)
- [lard co-treated with Cholesterol, Dietary co-treated with Dietary Sucrose co-treated with Fructose co-treated with Glucose] results in increased expression of KLRD1 mRNA (PMID 37567420)
- [lard co-treated with Cholesterol, Dietary co-treated with Dietary Sucrose co-treated with Fructose co-treated with Glucose co-treated with Glyphosate] results in increased expression of KLRG1 mRNA (PMID 37567420)
- [Dietary Fats co-treated with Dietary Sucrose] results in decreased expression of KNG1 protein (PMID 39910959)
- [lard co-treated with Cholesterol, Dietary co-treated with Dietary Sucrose co-treated with Fructose co-treated with Glucose co-treated with Glyphosate] results in increased expression of KNL1 mRNA (PMID 37567420)
